Pathway: pyridoxine 5'-phosphate biosynthesis
Organism: Salmonella agona (strain SL483)

Class: Cofactor biosynthesis

Sub-pathway: pyridoxine 5'-phosphate from D-erythrose 4-phosphate
Step 1 of 5: D-erythrose-4-phosphate dehydrogenase, gene epd (SeAg_B3232), UniProt B5F5J5, EC 1.2.1.72
  D-erythrose 4-phosphate + NAD(+) + H2O = 4-phospho-D-erythronate + NADH + 2 H(+) [RHEA:12056]
  Location: Cytoplasm
  Function: Catalyzes the NAD-dependent conversion of D-erythrose 4-phosphate to 4-phosphoerythronate.
  Evidence for the pathway: by sequence model
Step 2 of 5: Erythronate-4-phosphate dehydrogenase, gene pdxB (SeAg_B2512), UniProt B5EZQ4, EC 1.1.1.290
  4-phospho-D-erythronate + NAD(+) = (R)-3-hydroxy-2-oxo-4-phosphooxybutanoate + NADH + H(+) [RHEA:18829]
  Location: Cytoplasm
  Function: Catalyzes the oxidation of erythronate-4-phosphate to 3-hydroxy-2-oxo-4-phosphonooxybutanoate.
  Evidence for the pathway: by sequence model
Step 3 of 5: Phosphoserine aminotransferase, gene serC (SeAg_B0982), UniProt B5F159, EC 2.6.1.52
  O-phospho-L-serine + 2-oxoglutarate = 3-phosphooxypyruvate + L-glutamate [RHEA:14329]
  4-(phosphooxy)-L-threonine + 2-oxoglutarate = (R)-3-hydroxy-2-oxo-4-phosphooxybutanoate + L-glutamate [RHEA:16573]
  Cofactors: pyridoxal 5'-phosphate
  Location: Cytoplasm
  Function: Catalyzes the reversible conversion of 3-phosphohydroxypyruvate to phosphoserine and of 3-hydroxy-2-oxo-4-phosphonooxybutanoate to phosphohydroxythreonine.
  Evidence for the pathway: by sequence model
